Pathway figure: Two metabolic pathways of conversion between l-methionine and l-cysteine
Paper: Catalytic specificity of the Lactobacillus plantarum cystathionine γ-lyase presumed by the crystallographic analysis. Yasuyuki Matoba, et al. Sci Rep. 2020;10:14886. PMC7483736, F1

Caption: Two metabolic pathways of conversion between l-methionine and l-cysteine. In the forward transsulfuration pathway of E. coli, O-succinyl-l-homoserine and l-cysteine are linked by cystathionine γ-synthase (CGS), resulting in the generation of cystathionine. Cystathionine β-lyase cleaves the bond between the Cβ and the Sγ atoms to generate l-homocysteine and pyruvate. The l-homocysteine is finally converted to l-methionine by another enzyme. In the reverse transsulfuration pathway of human, l-homocysteine, which is made from l-methionine, and l-serine are linked by cystathionine β-synthase (CBS), resulting in the generation of cystathionine. In the case of L. plantarum, O-acetyl-l-serine (l-OAS) is used instead of l-serine. Cystathionine γ-lyase (CGL) cleaves the bond between the Cγ and the Sδ atoms to generate l-cysteine and α-ketobutylate. Dotted lines in the figure indicates the covalent bonds to be cleaved by the lyase enzymes. The figure was drawn by ChemDraw (CambridgeSoft).
